Relations of Homo sapiens GLYATL1 in Comparative Toxicogenomics Database, through Pathway Commons
This database curates links between chemicals and genes. Its gene-to-gene pairs are inferred by rule, often only because both genes are linked to the same chemical, so the cited papers may not show a direct effect.

GLYATL1 has its expression controlled by NOG [PMID 27188386].
GLYATL1 is affected by 2,3,7,8-tetrachlorodibenzodioxine [PMID 22574217, 26159488]; 2-palmitoylglycerol [PMID 37199045]; Aflatoxin B2 alpha [PMID 30157460]; CGP 52608 [PMID 28238834]; Lasiocarpine [PMID 32234424]; N-Nitrosopyrrolidine [PMID 32234424]; O-methyleugenol [PMID 32234424]; aflatoxin B1 [PMID 20106945, 22100608, 27153756]; benzo[a]pyrene [PMID 27901495, 30157460, 32234424]; benzo[e]pyrene [PMID 30157460]; carbamazepine [PMID 25979313]; cyclosporin A [PMID 20106945, 27989131]; dorsomorphin [PMID 27188386]; endosulfan [PMID 26159488]; hydrogen peroxide [PMID 20044591]; menadione [PMID 20044591]; methapyrilene [PMID 30157460]; methotrexate [PMID 17400583]; nickel atom [PMID 25583101]; nickel sulfate [PMID 22714537]; niclosamide [PMID 36318118]; paracetamol [PMID 29067470]; perfluorononanoic acid [PMID 32588087]; phenylmercury acetate [PMID 26272509, 27188386]; silicon dioxide [PMID 23806026].
GLYATL1 is affected by sodium arsenite [PMID 29301061]; trichostatin A [PMID 24935251]; valproic acid [PMID 24383497, 24935251, 25979313, 29154799]; vorinostat [PMID 27188386].
GLYATL1 is in a complex with RORA.